CBSS-257314.1.peg.752 (SEED subsystem)

Functional roles, each with the reactions it catalyses.

Acetate kinase (EC 2.7.2.1)
  rxn00225: ATP + Acetate <=> ADP + Acetylphosphate
  rxn00985: ATP + Propionate <=> ADP + Propionyl phosphate

Class: Clustering-based subsystems